Organism: Homo sapiens
Source: HGNC, mainclass

Members (45):
- CENPE, KIF11, KIF12, KIF13A, KIF13B, KIF14, KIF15, KIF16B, KIF17, KIF18A, KIF18B, KIF19, KIF1A, KIF1B, KIF1C, KIF20A, KIF20B, KIF21A, KIF21B, KIF22, KIF23, KIF24, KIF25, KIF26A, KIF26B, KIF27, KIF28P, KIF2A, KIF2B, KIF2C, KIF3A, KIF3B, KIF3C, KIF4A, KIF4B, KIF5A, KIF5B, KIF5C, KIF6, KIF7, KIF9, KIFC1, KIFC2, KIFC3, STARD9

Category: Kinesins